Data on one enzyme class from the literature (BRENDA) (part 3 of 3)

Smith, B.C.; Denu, J.M. Mechanism-based inhibition of Sir2 deacetylases by thioacetyl-lysine peptide (2007), Biochemistry, 46, 14478-14486 .
Organisms: Homo sapiens, Saccharomyces cerevisiae
Substrates and products: [histone H3]-N6-acetyl-L-lysine + NAD+ + H2O -> [histone H3]-L-lysine + 2''-O-acetyl-ADP-D-ribose + nicotinamide [Homo sapiens, Saccharomyces cerevisiae]
Cofactors: NAD+ [Homo sapiens, Saccharomyces cerevisiae]
Inhibitors (-): [histone H3]-difluoroacetyl-L-lysine [Homo sapiens, Saccharomyces cerevisiae]; [histone H3]-monofluoroacetyl-L-lysine [Homo sapiens, Saccharomyces cerevisiae]; [histone H3]-thioacetyl-L-lysine most potent inhibitor [Homo sapiens, Saccharomyces cerevisiae]; [histone H3]-trifluoroacetyl-L-lysine [Homo sapiens, Saccharomyces cerevisiae]
IC50 (mM): 0.00102 at pH 7.5 and 25°C Saccharomyces cerevisiae [histone H3]-thioacetyl-L-lysine 0.061 at pH 7.5 and 25°C Saccharomyces cerevisiae [histone H3]-trifluoroacetyl-L-lysine 0.132 at pH 7.5 and 25°C Saccharomyces cerevisiae [histone H3]-difluoroacetyl-L-lysine 0.133 at pH 7.5 and 25°C Saccharomyces cerevisiae [histone H3]-monofluoroacetyl-L-lysine [Saccharomyces cerevisiae]

French, J.B.; Cen, Y.; Sauve, A.A. Plasmodium falciparum Sir2 is an NAD+-dependent deacetylase and an acetyllysine-dependent and acetyllysine-independent NAD+ glycohydrolase (2008), Biochemistry, 47, 10227-10239 .
Organisms: Plasmodium falciparum
Substrates and products: [histone H3]-N6-acetyl-L-lysine + NAD+ + H2O -> [histone H3]-L-lysine + 2''-O-acetyl-ADP-D-ribose + nicotinamide (histone H3 with the sequence ARTKQTAR(K-Ac)STGG(K-Ac)APRKQLAS. The enzyme deacetylates K9 and K16 of diacetylated histone H3); [histone H4]-N6-acetyl-L-lysine + NAD+ + H2O -> [histone H4]-L-lysine + 2''-O-acetyl-ADP-D-ribose + nicotinamide (histone H3 with the sequence SGRG(K-Ac)GG(K-Ac)GLG(K-Ac)GGA(K-Ac)RHR. The enzyme predominantly deacetylates at K16 of tetra-acetylated histone H4); [peptide p300]-N6-acetyl-L-lysine + NAD+ + H2O -> [histone H4]-L-lysine + 2''-O-acetyl-ADP-D-ribose + nicotinamide (peptide p300 with the sequence ERSTEL(K-Ac)TEI(K-Ac)EEEDQPSTS. The enzyme predominantly deacetylates at K1040 of full length peptide p300)
Cofactors: NAD+ (dependent on)
Inhibitors (-): alpha-1-O-methyl-adenosine diphosphoribose; nicotinamide
Ki: 0.035 mM for nicotinamide (with [histone H3]-N6-acetyl-L-lysine as substrate, at pH 8.0 and 37°C); 0.091 mM for nicotinamide (with [peptide p300]-N6-acetyl-L-lysine as substrate, at pH 8.0 and 37°C)
KM: 0.085 mM for [peptide p300]-N6-acetyl-L-lysine (at pH 8.0 and 37°C); 0.176 mM for [histone H4]-N6-acetyl-L-lysine (at pH 8.0 and 37°C); 0.372 mM for [histone H3]-N6-acetyl-L-lysine (at pH 8.0 and 37°C)
kcat: 0.00025 s-1 for [histone H3]-N6-acetyl-L-lysine (at pH 8.0 and 37°C); 0.00035 s-1 for [histone H4]-N6-acetyl-L-lysine (at pH 8.0 and 37°C); 0.00092 s-1 for [peptide p300]-N6-acetyl-L-lysine (at pH 8.0 and 37°C)
Cloning: expressed in Escherichia coli Codon-plus RIPL cells
Purification: Ni-column affinity chromatography

Min, J.; Landry, J.; Sternglanz, R.; Xu, R.M. Crystal structure of a SIR2 homolog-NAD complex (2001), Cell, 105, 269-279 .
Organisms: Archaeoglobus fulgidus
Natural substrates and products: [protein]-N6-acetyl-L-lysine + NAD+ + H2O -> [protein]-L-lysine + 2''-O-acetyl-ADP-D-ribose + nicotinamide
Substrates and products: [bovine serum albumin]-N6-acetyl-L-lysine + NAD+ + H2O -> [bovine serum albumin]-L-lysine + 2''-O-acetyl-ADP-D-ribose + nicotinamide
Cofactors: NAD+
Metals and ions: Zn2+ (the small domain of the enzyme contains a three-stranded zinc ribbon motif. No exogenous added Zn ions are needed for in vitro deacetylase and nicotinamide-NAD+ exchange activity)
Inhibitors (-): o-phenanthroline
Variants: E186A (inactive); H135A (inactive); Q115A (the mutant shows very weak deacetylation activity compared to the wild type enzyme); S36A (inactive)
Crystal structure: isoform SIR2-Af1 in complex with NAD+, hanging drop vapor diffusion method, using 100 mM MES (pH 6.0), and 12% (w/v) PEG-10K
Cloning: expressed in Escherichia coli XL1Blue cells
Purification: Ni-NTA column chromatography, Mono S column chromatography, and Superdex S200 gel filtration

Sauve, A.A.; Schramm, V.L. SIR2 the biochemical mechanism of NAD+-dependent protein deacetylation and ADP-ribosyl enzyme intermediates (2004), Curr. Med. Chem., 11, 807-826 .
Organisms: Saccharomyces cerevisiae
Natural substrates and products: [protein]-N6-acetyl-L-lysine + NAD+ -> [protein]-N6-[1,1-(5-adenosylyl-alpha-D-ribose-1,2-di-O-yl)ethyl]-L-lysine + nicotinamide; [protein]-N6-acetyl-L-lysine + NAD+ + H2O -> [protein]-L-lysine + 2''-O-acetyl-ADP-D-ribose + nicotinamide (overall reaction); [protein]-N6-[1,1-(5-adenosylyl-alpha-D-ribose-1,2-di-O-yl)ethyl]-L-lysine + H2O -> [protein]-L-lysine + 2''-O-acetyl-ADP-D-ribose
Substrates and products: AGG(AcK)GG(AcK)GMG(AcK)VGA(AcK)RHSC + NAD+ + H2O -> AGG(AcK)GG(AcK)GMG(AcK)VGAKRHSC + 2''-O-acetyl-ADP-D-ribose + nicotinamide (tetraacetylated histone-H4 N-terminal tail peptide); ARTKQTAR(AcK)STGG(AcK)APRKQLC + NAD+ + H2O -> ARTKQTARKSTGGKAPRKQLC + 2''-O-acetyl-ADP-D-ribose + nicotinamide (diacetyl ated histone-H3 N-terminal tail peptide)
Cofactors: NAD+
Inhibitors (-): nicotinamide
Function: physiological function (increase of enzyme activity by caloric restriction or osmotic stress increases genome stability and lifespan in Saccharomyces cerevisiae)

Buscaino, A.; Lejeune, E.; Audergon, P.; Hamilton, G.; Pidoux, A.; Allshire, R.C. Distinct roles for Sir2 and RNAi in centromeric heterochromatin nucleation, spreading and maintenance (2013), EMBO J., 32, 1250-1264 .
Organisms: Schizosaccharomyces pombe
Substrates and products: [histone H3]-N6-acetyl-L-lysine9 + NAD+ + H2O -> [histone H3]-L-lysine9 + 2''-O-acetyl-ADP-D-ribose + nicotinamide (overall reaction)
Cofactors: NAD+
Function: physiological function (maintenance of [histone H3]-L-lysine9 methylation at centromeres requires the histone deacetylases Sir2 and Clr3)

North, B.J.; Verdin, E. Sirtuins Sir2-related NAD-dependent protein deacetylases (2004), Genome Biol., 5, 224 .
Organisms: Archaeoglobus fulgidus, Archaeoglobus fulgidus ATCC 49558, Homo sapiens, Saccharomyces cerevisiae
Natural substrates and products: [protein]-N6-acetyl-L-lysine + NAD+ + H2O -> [protein]-L-lysine + 2''-O-acetyl-ADP-D-ribose + nicotinamide (overall reaction) [Archaeoglobus fulgidus, Homo sapiens, Saccharomyces cerevisiae, Archaeoglobus fulgidus ATCC 49558]
Substrates and products: [alpha-tubulin]-N6-acetyl-L-lysine40 + NAD+ + H2O -> [alpha-tubulin]-L-lysine40 + 2''-O-acetyl-ADP-D-ribose + nicotinamide [Homo sapiens]
Cofactors: NAD+ [Archaeoglobus fulgidus, Homo sapiens, Saccharomyces cerevisiae]
Metals and ions: Zn2+ (contains zinc) [Archaeoglobus fulgidus, Homo sapiens, Saccharomyces cerevisiae]
Function: physiological function (Sirt2 may act as a tumor suppressor and may function to control the cell cycle by acetylation of alpha-tubulin) [Homo sapiens]
Localisation: cytoplasm [Homo sapiens, Saccharomyces cerevisiae]; nucleus [Homo sapiens]

Hu, P.; Wang, S.; Zhang, Y. Highly dissociative and concerted mechanism for the nicotinamide cleavage reaction in Sir2Tm enzyme suggested by ab initio QM/MM molecular dynamics simulations (2008), J. Am. Chem. Soc., 130, 16721-16728 .
Organisms: Thermotoga maritima, Thermotoga maritima ATCC 43589
Natural substrates and products: [protein]-N6-acetyl-L-lysine + NAD+ -> [protein]-N6-[1,1-(5-adenosylyl-alpha-D-ribose-1,2-di-O-yl)ethyl]-L-lysine + nicotinamide [Thermotoga maritima, Thermotoga maritima ATCC 43589]; [protein]-N6-acetyl-L-lysine + NAD+ + H2O -> [protein]-L-lysine + 2''-O-acetyl-ADP-D-ribose + nicotinamide (overall reaction) [Thermotoga maritima, Thermotoga maritima ATCC 43589]; [protein]-N6-[1,1-(5-adenosylyl-alpha-D-ribose-1,2-di-O-yl)ethyl]-L-lysine + H2O -> [protein]-L-lysine + 2''-O-acetyl-ADP-D-ribose [Thermotoga maritima, Thermotoga maritima ATCC 43589]
Cofactors: NAD+ [Thermotoga maritima]
Variants: D101N (the mutation affects the deacetylation activity of the enzyme) [Thermotoga maritima]

Cen, Y.; Sauve, A.A. Transition state of ADP-ribosylation of acetyllysine catalyzed by Archaeoglobus fulgidus Sir2 determined by kinetic isotope effects and computational approaches (2010), J. Am. Chem. Soc., 132, 12286-12298 .
Organisms: Archaeoglobus fulgidus
Natural substrates and products: [protein]-N6-acetyl-L-lysine + NAD+ -> [protein]-N6-[1,1-(5-adenosylyl-alpha-D-ribose-1,2-di-O-yl)ethyl]-L-lysine + nicotinamide; [protein]-N6-acetyl-L-lysine + NAD+ + H2O -> [protein]-L-lysine + 2''-O-acetyl-ADP-D-ribose + nicotinamide (overall reaction); [protein]-N6-[1,1-(5-adenosylyl-alpha-D-ribose-1,2-di-O-yl)ethyl]-L-lysine + H2O -> [protein]-L-lysine + 2''-O-acetyl-ADP-D-ribose
Substrates and products: HLKSKKGQSTSRHK(K-Ac)LMFK + NAD+ + H2O -> HLKSKKGQSTSRHKKLMFK + 2''-O-acetyl-ADP-D-ribose + nicotinamide (p53A peptide)
Cofactors: NAD+
Inhibitors (-): nicotinamide

Dancy, B.C.; Ming, S.A.; Papazyan, R.; Jelinek, C.A.; Majumdar, A.; Sun, Y.; Dancy, B.M.; Drury, W.J.; Cotter, R.J.; Taverna, S.D.; Cole, P.A. Azalysine analogues as probes for protein lysine deacetylation and demethylation (2012), J. Am. Chem. Soc., 134, 5138-5148 .
Organisms: Thermotoga maritima
Natural substrates and products: [protein]-N6-acetyl-L-lysine + NAD+ -> [protein]-N6-[1,1-(5-adenosylyl-alpha-D-ribose-1,2-di-O-yl)ethyl]-L-lysine + nicotinamide; [protein]-N6-acetyl-L-lysine + NAD+ + H2O -> [protein]-L-lysine + 2''-O-acetyl-ADP-D-ribose + nicotinamide (overall reaction); [protein]-N6-[1,1-(5-adenosylyl-alpha-D-ribose-1,2-di-O-yl)ethyl]-L-lysine + H2O -> [protein]-L-lysine + 2''-O-acetyl-ADP-D-ribose
Substrates and products: K382azaKAc-containing p53 peptide + NAD+ + H2O -> K382azaK-containing p53 peptide + 2''-O-acetyl-ADP-D-ribose + nicotinamide; K382KAc-containing p53 peptide + NAD+ + H2O -> K382K-containing p53 peptide + 2''-O-acetyl-ADP-D-ribose + nicotinamide
Cofactors: NAD+
KM: 0.0109 mM for K382azaKAc-containing p53 peptide (at 37°C, pH not specified in the publication); 0.0718 mM for K382KAc-containing p53 peptide (at 37°C, pH not specified in the publication)
kcat: 0.023 s-1 for K382azaKAc-containing p53 peptide (at 37°C, pH not specified in the publication); 0.18 s-1 for K382KAc-containing p53 peptide (at 37°C, pH not specified in the publication)

Jackson, M.D.; Schmidt, M.T.; Oppenheimer, N.J.; Denu, J.M. Mechanism of nicotinamide inhibition and transglycosidation by Sir2 histone/protein deacetylases (2003), J. Biol. Chem., 278, 50985-50998 .
Organisms: Homo sapiens, Saccharomyces cerevisiae
Natural substrates and products: [protein]-N6-acetyl-L-lysine + NAD+ + H2O -> [protein]-L-lysine + 2''-O-acetyl-ADP-D-ribose + nicotinamide (overall reaction) [Homo sapiens, Saccharomyces cerevisiae]
Substrates and products: KSTGGK(Ac)APRKQ + beta-2'-deoxy-2'-fluororibo-NAD+ + H2O -> ? (the rates with beta-2'-deoxy-2'-fluororibo-NAD+ are about 200fold slower than the exchange rates determined with NAD+ under similar conditions) [Saccharomyces cerevisiae]; KSTGGK(Ac)APRKQ + beta-2'-deoxy-2'-fluororibo-NAD+ + H2O -> ? (the rates with beta-2'-deoxy-2'-fluororibo-NAD+ are about 1200fold slower than the exchange rates determined with NAD+ under similar conditions) [Homo sapiens]; KSTGGK(Ac)APRKQ + NAD+ + H2O -> KSTGGKAPRKQ + 2''-O-acetyl-ADP-D-ribose + nicotinamide (an 11-mer histone H3 peptide) [Homo sapiens, Saccharomyces cerevisiae]
Cofactors: NAD+ [Homo sapiens, Saccharomyces cerevisiae]
Inhibitors (-): 3-acetylpyridine (16.8% inhibition at 30 mM) [Saccharomyces cerevisiae]; 3-bromopyridine (19.1% inhibition at 30 mM) [Saccharomyces cerevisiae]; 3-chloropyridine (9% inhibition at 30 mM) [Saccharomyces cerevisiae]; 3-fluoropyridine (less than 2% inhibition at 30 mM) [Saccharomyces cerevisiae]; 3-hydroxypyridine (83.9% inhibition at 15 mM) [Saccharomyces cerevisiae]; 3-methoxypyridine (10.8% inhibition at 30 mM) [Saccharomyces cerevisiae]; 3-pyridine-carboxyaldehyde (10.6% inhibition at 30 mM) [Saccharomyces cerevisiae]; 3-Pyridinemethanol (22.5% inhibition at 30 mM) [Saccharomyces cerevisiae]; nicotinamide (noncompetitive inhibitor versus NAD+) [Homo sapiens]; nicotinamide (noncompetitive inhibitor versus NAD+. 95% inhibition at 1.5 mM) [Saccharomyces cerevisiae]; nicotinic acid (18.3% inhibition at 15 mM) [Saccharomyces cerevisiae]; Pyridine (6.4% inhibition at 30 mM) [Saccharomyces cerevisiae]; Thionicotinamide (58.3% inhibition at 15 mM) [Saccharomyces cerevisiae]
Ki: 0.0339 mM for nicotinamide (at pH 7.5 and 37°C) [Homo sapiens]; 0.298 mM for nicotinamide (at pH 7.5 and 37°C) [Saccharomyces cerevisiae]

Marsh, V.L.; Peak-Chew, S.Y.; Bell, S.D. Sir2 and the acetyltransferase, Pat, regulate the archaeal chromatin protein, Alba (2005), J. Biol. Chem., 280, 21122-21128 .
Organisms: Saccharolobus solfataricus, Saccharolobus solfataricus P2
Natural substrates and products: [Alba protein]-N6-acetyl-L-lysine16 + NAD+ + H2O -> [Alba protein]-L-lysine16 + 2''-O-acetyl-ADP-D-ribose + nicotinamide [Saccharolobus solfataricus, Saccharolobus solfataricus P2]
Cofactors: NAD+ [Saccharolobus solfataricus]

Khan, A.N.; Lewis, P.N. Unstructured conformations are a substrate requirement for the Sir2 family of NAD-dependent protein deacetylases (2005), J. Biol. Chem., 280, 36073-36078 .
Organisms: Saccharomyces cerevisiae
Natural substrates and products: [protein]-N6-acetyl-L-lysine + NAD+ + H2O -> [protein]-L-lysine + 2''-O-acetyl-ADP-D-ribose + nicotinamide
Substrates and products: acetyl-cytochrome c + NAD+ + H2O -> ? (the enzyme does not deacetylate native acetyl-cytochrome c but does deacetylate the heat-denatured substrate); acetyl-poly-L-lysine + NAD+ + H2O -> ?; the enzyme is specific for acetyl-lysine within proteins. It does not deacetylate small polycations such as acetyl-spermine or acetyl-protamine or acetylated amino termini of proteins. Furthermore, the enzyme displays conformational rather than sequence specificity, preferentially deacetylating acetyl-lysine within unstructured regions of proteins; [histone H2B]-N6-acetyl-L-lysine + NAD+ + H2O -> [histone H2B]-L-lysine + 2''-O-acetyl-ADP-D-ribose + nicotinamide; [histone H2]-N6-acetyl-L-lysine + NAD+ + H2O -> [histone H2]-L-lysine + 2''-O-acetyl-ADP-D-ribose + nicotinamide; [histone H3]-N6-acetyl-L-lysine + NAD+ + H2O -> [histone H3]-L-lysine + 2''-O-acetyl-ADP-D-ribose + nicotinamide; [histone H4]-N6-acetyl-L-lysine + NAD+ + H2O -> [histone H4]-L-lysine + 2''-O-acetyl-ADP-D-ribose + nicotinamide
Cofactors: NAD+
Inhibitors (-): acetyl-protamine; poly-L-arginine
Cloning: expressed in Escherichia coli BL21(DE3) cells

Kang, W.K.; Devare, M.; Kim, J.Y. HST1 increases replicative lifespan of a sir2DELTA mutant in the absence of PDE2 in Saccharomyces cerevisiae (2017), J. Microbiol., 55, 123-129 .
Organisms: Saccharomyces cerevisiae, Saccharomyces cerevisiae BY4741
Natural substrates and products: [protein]-N6-acetyl-L-lysine + NAD+ + H2O -> [protein]-L-lysine + 2''-O-acetyl-ADP-D-ribose + nicotinamide [Saccharomyces cerevisiae, Saccharomyces cerevisiae BY4741]
Substrates and products: [histone H4]-N6-acetyl-L-lysine16 + NAD+ + H2O -> [histone H4]-L-lysine16 + 2''-O-acetyl-ADP-D-ribose + nicotinamide (overall reaction) [Saccharomyces cerevisiae, Saccharomyces cerevisiae BY4741]
Cofactors: NAD+ [Saccharomyces cerevisiae]
Function: physiological function (the enzyme is a pro-longevity factor for replicative lifespan in Saccharomyces cerevisiae. The enzyme is required for transcriptional silencing at mating type loci, telomeres, and rDNA loci. The enzyme also represses transcription of highly expressed growth-related genes, such as PMA1 and some ribosomal protein genes) [Saccharomyces cerevisiae]

Zhao, K.; Chai, X.; Marmorstein, R. Structure and substrate binding properties of cobB, a Sir2 homolog protein deacetylase from Escherichia coli (2004), J. Mol. Biol., 337, 731-741 .
Organisms: Escherichia coli
Substrates and products: [Acs protein]-N6-acetyl-L-lysine609 + NAD+ + H2O -> [Acs protein]-L-lysine609 + 2''-O-acetyl-ADP-D-ribose + nicotinamide; [histone H4]-N6-acetyl-L-lysine16 + NAD+ + H2O -> [histone H4]-L-lysine16 + 2''-O-acetyl-ADP-D-ribose + nicotinamide (KGGAAc-KRHRKIL); [p53 peptide]-N6-acetyl-L-lysine382 + NAD+ + H2O -> [p53 peptide]-L-lysine382 + 2''-O-acetyl-ADP-D-ribose + nicotinamide
Cofactors: NAD+
Metals and ions: Zn2+ (the small domain contains a structural zinc ion)
Crystal structure: native and selenomethionine-derivatized enzyme in complex with an 11-residue peptide containing residues 12-19 of histone H4 and acetylated at lysine 16, hanging drop vapor diffusion method, using
Cloning: expressed in Escherichia coli BL21(DE3) and B834 (DE3) cells
Purification: Q-Sepharose column chromatography and Superdex 75 gel filtration

Avalos, J.L.; Boeke, J.D.; Wolberger, C. Structural basis for the mechanism and regulation of Sir2 enzymes (2004), Mol. Cell, 13, 639-648 .
Organisms: Archaeoglobus fulgidus
Natural substrates and products: [protein]-N6-acetyl-L-lysine + NAD+ + H2O -> [protein]-L-lysine + 2''-O-acetyl-ADP-D-ribose + nicotinamide
Cofactors: NAD+
Crystal structure: enzyme in a productive complex with NAD+, in a nonproductive NAD+ complex and in the unliganded state, hanging drop vapor diffusion method, using 0.1 M HEPES (pH 7.4), 1.8 M ammonium sulfate, and 1% (w/v) PEG400 at 20°C
Cloning: expressed in Escherichia coli

Sanders, B.D.; Zhao, K.; Slama, J.T.; Marmorstein, R. Structural basis for nicotinamide inhibition and base exchange in Sir2 enzymes (2007), Mol. Cell, 25, 463-472 .
Organisms: Saccharomyces cerevisiae
Substrates and products: fluorogenic acetyl-L-lysine + NAD+ + H2O -> ?; [histone H4]-N6-acetyl-L-lysine16 + NAD+ + H2O -> [histone H4]-L-lysine16 + 2''-O-acetyl-ADP-D-ribose + nicotinamide
Cofactors: NAD+
Inhibitors (-): nicotinamide (noncompetitive inhibitor)
KM: 0.0161 mM for NAD+ (wild type enzyme, at pH 8.0, temperature not specified in the publication); 0.0255 mM for NAD+ (mutant enzyme I117V, at pH 8.0, temperature not specified in the publication); 0.0258 mM for NAD+ (mutant enzyme I117F, at pH 8.0, temperature not specified in the publication); 0.4535 mM for NAD+ (mutant enzyme D118N, at pH 8.0, temperature not specified in the publication)
Variants: D118N (the mutant retains approximately 13% of the activity of the wild type protein); I117A (inactive); I117D (inactive); I117F (the mutant is nearly as active as the wild type protein (about 75% activity)); I117H (inactive); I117L (the mutant retains approximately 25% of the activity of the wild type protein); I117V (the mutant is nearly as active as the wild type protein (about 65% activity)); I117W (inactive); I117Y (inactive)
Crystal structure: enzyme in complex with its acetyl-lysine 16 histone H4 substrate, nicotinamide and the reaction intermediate analog ADP-HPD, vapor diffusion method, using 2.0 M (NH4)2SO4, 100 mM Na citrate, pH 5.6, 200 mM K/Na tartrate or 2.0 M (NH4)2SO4 and 100 mM Na citrate, pH 5.5

Parsons, X.H.; Garcia, S.N.; Pillus, L.; Kadonaga, J.T. Histone deacetylation by Sir2 generates a transcriptionally repressed nucleoprotein complex (2003), Proc. Natl. Acad. Sci. USA, 100, 1609-1614 .
Organisms: Drosophila melanogaster
Natural substrates and products: hyperacetylated histone-DNA complex + NAD+ + H2O -> deacetylated nuclease-resistant histone-DNA complex + ?
Substrates and products: [histone H2B]-N6-acetyl-L-lysine20 + NAD+ + H2O -> [histone H2B]-L-lysine20 + 2''-O-acetyl-ADP-D-ribose + nicotinamide; [histone H2B]-N6-acetyl-L-lysine5 + NAD+ + H2O -> [histone H2B]-L-lysine5 + 2''-O-acetyl-ADP-D-ribose + nicotinamide; [histone H3]-N6-acetyl-L-lysine14 + NAD+ + H2O -> [histone H3]-L-lysine14 + 2''-O-acetyl-ADP-D-ribose + nicotinamide; [histone H3]-N6-acetyl-L-lysine18 + NAD+ + H2O -> [histone H3]-L-lysine18 + 2''-O-acetyl-ADP-D-ribose + nicotinamide; [histone H3]-N6-acetyl-L-lysine23 + NAD+ + H2O -> [histone H3]-L-lysine23 + 2''-O-acetyl-ADP-D-ribose + nicotinamide; [histone H3]-N6-acetyl-L-lysine9 + NAD+ + H2O -> [histone H3]-L-lysine9 + 2''-O-acetyl-ADP-D-ribose + nicotinamide; [histone H4]-N6-acetyl-L-lysine12 + NAD+ + H2O -> [histone H4]-L-lysine12 + 2''-O-acetyl-ADP-D-ribose + nicotinamide; [histone H4]-N6-acetyl-L-lysine16 + NAD+ + H2O -> [histone H4]-L-lysine16 + 2''-O-acetyl-ADP-D-ribose + nicotinamide; [histone H4]-N6-acetyl-L-lysine5 + NAD+ + H2O -> [histone H4]-L-lysine5 + 2''-O-acetyl-ADP-D-ribose + nicotinamide; [histone H4]-N6-acetyl-L-lysine8 + NAD+ + H2O -> [histone H4]-L-lysine8 + 2''-O-acetyl-ADP-D-ribose + nicotinamide (weak activity)
Cofactors: NAD+
Inhibitors (-): coumermycin A1 (completely inhibited by 0.2 mM)
Function: physiological function (the enzyme does not repress transcription with either naked DNA templates or chromatin assembled from native (and mostly unacetylated) histones)
Subunits: x * 116000, SDS-PAGE
Cloning: expressed in Sf9 insect cells
Purification: Ni-affinity column chromatography and Superdex S200 gel filtration

Swygert, S.G.; Senapati, S.; Bolukbasi, M.F.; Wolfe, S.A.; Lindsay, S.; Peterson, C.L. SIR proteins create compact heterochromatin fibers (2018), Proc. Natl. Acad. Sci. USA, 115, 12447-12452 .
Organisms: Saccharomyces cerevisiae
Substrates and products: [histone H4]-N6-acetyl-L-lysine16 + NAD+ + H2O -> [histone H4]-L-lysine16 + 2''-O-acetyl-ADP-D-ribose + nicotinamide (overall reaction)
Cofactors: NAD+
Function: physiological function (heterochromatin assembly requires the SIR proteins Sir3, the primary structural component of SIR heterochromatin, and the Sir2-4 complex, responsible for the targeted recruitment of SIR proteins and the deacetylation of lysine 16 of histone H4)

Landry, J.; Sutton, A.; Tafrov, S.T.; Heller, R.C.; Stebbins, J.; Pillus, L.; Sternglanz, R. The silencing protein SIR2 and its homologs are NAD-dependent protein deacetylases (2000), Proc. Natl. Acad. Sci. USA, 97, 5807-5811 .
Organisms: Saccharomyces cerevisiae
Substrates and products: [histone H3]-N6-acetyl-L-lysine + NAD+ + H2O -> [histone H3]-L-lysine + 2''-O-acetyl-ADP-D-ribose + nicotinamide; [histone H4]-N6-acetyl-L-lysine + NAD+ + H2O -> [histone H4]-L-lysine + 2''-O-acetyl-ADP-D-ribose + nicotinamide
Cofactors: NAD+
Inhibitors (-): nicotinamide
Cloning: expressed in Escherichia coli BL21(DE3) cells
Purification: His bind affinity resin column chromatography

Starai, V.J.; Celic, I.; Cole, R.N.; Boeke, J.D.; Escalante-Semerena, J.C. Sir2-dependent activation of acetyl-CoA synthetase by deacetylation of active lysine (2002), Science, 298, 2390-2392 .
Organisms: Salmonella enterica
Natural substrates and products: [Acs protein]-N6-acetyl-L-lysine609 + NAD+ + H2O -> [Acs protein]-L-lysine609 + 2''-O-acetyl-ADP-D-ribose + nicotinamide (the enzyme activates Acs protein by deacetylation)
Cofactors: NAD+

Christensen, D.G.; Meyer, J.G.; Baumgartner, J.T.; DSouza, A.K.; Nelson, W.C.; Payne, S.H.; Kuhn, M.L.; Schilling, B.; Wolfe, A.J. Identification of novel protein lysine acetyltransferases in Escherichia coli (2018), mBio, 9, e01905-18 .
Organisms: Escherichia coli
Natural substrates and products: acetyl-CoA + [protein]-L-lysine -> CoA + [protein]-N6-acetyl-L-lysine; Nepsilon-lysine acetyltransferase PhnO specifically transfer an acetyl group from AcCoA to Nepsilon-lysine residues on proteins. The enzyme shows a high degree of substrate specificity
Substrates and products: determination of substrate specificity, method, detailed overview. Structural analysis of KAT and AcP-dependent acetylation sites; the enzyme also acts as an aminoalkylphosphonate N-acetyltransferase, EC 2.3.1.380. Determination of substrate specificity, method, detailed overview. Structural analysis of KAT and AcP-dependent acetylation sites
Cofactors: acetyl-CoA
Function: evolution (Phno is a member of the Gcn5-related N-acetyltransferase (GNAT) family. GNATs acetylate a broad range of substrates, including antibiotics, polyamines, amino acids, nucleotides, tRNAs, proteins, and peptides); evolution (YfiQ is a member of the Gcn5-related N-acetyltransferase (GNAT) family. GNATs acetylate a broad range of substrates, including antibiotics, polyamines, amino acids, nucleotides, tRNAs, proteins, and peptides); evolution (Yiac is a member of the Gcn5-related N-acetyltransferase (GNAT) family. GNATs acetylate a broad range of substrates, including antibiotics, polyamines, amino acids, nucleotides, tRNAs, proteins, and peptides); evolution (YjaB is a member of the Gcn5-related N-acetyltransferase (GNAT) family. GNATs acetylate a broad range of substrates, including antibiotics, polyamines, amino acids, nucleotides, tRNAs, proteins, and peptides); the enzyme's key residues are F138, N119, D82, and A83. Sequence and structural comparison of Escherichia coli KAT proteins and their key catalytic residues, structure homology modelling, overview. Acetyltransferases acetylate their substrates using a general acid/base chemical mechanism; the enzyme's key residues are Y115, E103, R69, and F70. Sequence and structural comparison of Escherichia coli KAT proteins and their key catalytic residues, structure homology modelling, overview. Acetyltransferases acetylate their substrates using a general acid/base chemical mechanism; the enzyme's key residues are Y117, N105, H72, and N73. Sequence and structural comparison of Escherichia coli KAT proteins and their key catalytic residues, structure homology modelling, overview. Acetyltransferases acetylate their substrates using a general acid/base chemical mechanism; the enzyme's key residues are Y128, S116, E78, and I79. Sequence and structural comparison of Escherichia coli KAT proteins and their key catalytic residues, structure homology modelling, overview. Acetyltransferases acetylate their substrates using a general acid/base chemical mechanism; physiological function (Nepsilon-lysine acetyltransferases (KATs) specifically transfer an acetyl group from AcCoA to Nepsilon-lysine residues on proteins. Posttranslational modifications, such as Nepsilon-lysine acetylation, regulate protein function. The enzymes show a high degree of substrate specificity); physiological function (Nepsilon-lysine acetyltransferases (KATs) specifically transfer an acetyl group from AcCoA to Nepsilon-lysine residues on proteins. Posttranslational modifications, such as Nepsilon-lysine acetylation, regulate protein function. The enzymes show a high degree of substrate specificity. Enzyme YfiQ can inhibit Escherichia coli cell migration in soft agar); physiological function (Nepsilon-lysine acetyltransferases (KATs) specifically transfer an acetyl group from AcCoA to Nepsilon-lysine residues on proteins. Posttranslational modifications, such as Nepsilon-lysine acetylation, regulate protein function. The enzymes show a high degree of substrate specificity. Enzyme YiaC can inhibit Escherichia coli cell migration in soft agar. Overexpression of enzyme mutant YiaC YF70A inhibits migration similarly to overexpression of wild-type YiaC)
Variants: E78A (site-directed mutagenesis, mutation of the conserved catalytic amino acid prevents PhnO-dependent acetylation); F70A (site-directed mutagenesis, mutation of the conserved catalytic amino acid reduces YiaC-dependent acetylation compared to wild-type. Overexpression of YiaC YF70A inhibits cell migration similarly to overexpression of wild-type YiaC); generation and analysis of the DELTAackA pta yfiQ mutant lacking the two known mechanisms of protein acetylation, but residual acetylation remains; Y115A (site-directed mutagenesis, mutation of the conserved catalytic amino acid prevents YiaC-dependent acetylation. Mutant YiaC Y115A is unable to inhibit cell migration in contrast to the wild-type enzyme); Y117A (site-directed mutagenesis, mutation of the conserved catalytic amino acid reduces YjaB-dependent acetylation compared to wild-type); Y117F (site-directed mutagenesis, mutation of the conserved catalytic amino acid does not alter YjaB-dependent acetylation compared to wild-type); Y128A (site-directed mutagenesis, mutation of the conserved catalytic amino acid prevents PhnO-dependent acetylation)
Cloning: gene patZ, sequence comparisons and phylogenetic analysis, recombinant enzyme overexpression in Escherichia coli strain BW25113; gene phnO, sequence comparisons and phylogenetic analysis, recombinant enzyme overexpression of wild-type and mutant enzymes in Escherichia coli strain BW25113; gene yiaC, sequence comparisons and phylogenetic analysis, recombinant enzyme overexpression of wild-type and mutant enzymes in Escherichia coli strain BW25113; gene yjaB, sequence comparisons and phylogenetic analysis, recombinant enzyme overexpression of wild-type and mutant enzymes in Escherichia coli strain BW25113

Enzyme: EC 2.3.1.286: protein acetyllysine N-acetyltransferase.
Smith 2007, Names used: HST2 [Saccharomyces cerevisiae]; Sir2 [Homo sapiens, Saccharomyces cerevisiae]; SIRT1 [Homo sapiens]; SIRT2 [Homo sapiens]; SIRT3 [Homo sapiens]
French 2008, Names used: Sir2
Min 2001, Names used: NAD-dependent protein deacetylase; SIR2-Af1
Sauve 2004, Names used: Sir2; Sir2p
Buscaino 2013, Names used: Clr3; HDAC; histone deacetylase; Sir2
North 2004, Protein: cobB1 (O28597) [Archaeoglobus fulgidus, Archaeoglobus fulgidus ATCC 49558]; SIRT2 (Q8IXJ6) [Homo sapiens]; HST2 (P53686) [Saccharomyces cerevisiae]
North 2004, Names used: Hst2p [Saccharomyces cerevisiae]; Sir2 [Archaeoglobus fulgidus, Homo sapiens, Saccharomyces cerevisiae]; SIR2-Af1 [Archaeoglobus fulgidus]; Sir2-Af2 [Archaeoglobus fulgidus]; SIRT2 [Homo sapiens]; sirtuin [Archaeoglobus fulgidus, Homo sapiens, Saccharomyces cerevisiae]
Hu 2008, Protein: cobB (Q9WYW0) [Thermotoga maritima, Thermotoga maritima ATCC 43589]
Hu 2008, Names used: silent information regulator 2 [Thermotoga maritima]; Sir2 [Thermotoga maritima]
Cen 2010, Names used: Af2Sir2; Sir2; sirtuin
Dancy 2012, Names used: Sir2
Jackson 2003, Names used: HST2 [Saccharomyces cerevisiae]; silent information regulator 2 [Homo sapiens, Saccharomyces cerevisiae]; Sir2 [Homo sapiens, Saccharomyces cerevisiae]; SIRT2 [Homo sapiens]
Marsh 2005, Names used: Sir2 [Saccharolobus solfataricus]
Khan 2005, Names used: HST2; Sir2
Kang 2017, Names used: Hst1 [Saccharomyces cerevisiae]; silent information regulator 2 [Saccharomyces cerevisiae]; Sir2 [Saccharomyces cerevisiae]
Zhao 2004, Protein: cobB (P75960)
Zhao 2004, Names used: CobB; Sir2
Avalos 2004, Names used: Sir2Af2
Sanders 2007, Protein: HST2 (P53686)
Sanders 2007, Names used: HST2; Sir2
Parsons 2003, Protein: Sirt1 (Q9VK34)
Parsons 2003, Names used: NAD-dependent histone deacetylase; Sir2; SIRT1
Swygert 2018, Names used: Sir2
Landry 2000, Names used: HST2; NAD-dependent protein deacetylase; silent information regulator 2; Sir2
Starai 2002, Names used: CobB; nicotinamide adenine dinucleotide-dependent protein deacetylase; Sir2
Christensen 2018, Protein: yjaB (P09163), phnO (P16691), yiaC (P37664), patZ (P76594)
Christensen 2018, Names used: KAT; cf. EC 2.3.1.380; patZ; peptidyl-lysine N-acetyltransferase (UniProt); phnO; protein lysine acetyltransferase; YfiQ; YiaC; YjaB